An enzyme

Reaction:
  sulfoquinovose + NAD+ = 6-deoxy-6-sulfo-D-glucono-1,5-lactone + NADH + H+

Reactions in KEGG:
  Sulfoquinovose + NAD+ <=> 6-Deoxy-6-sulfo-D-glucono-1,5-lactone + NADH + H+ (R11036)
  6-Sulfo-alpha-D-quinovose + NAD+ <=> 6-Deoxy-6-sulfo-D-glucono-1,5-lactone + NADH + H+ (R13567)
  6-Sulfo-beta-D-quinovose + NAD+ <=> 6-Deoxy-6-sulfo-D-glucono-1,5-lactone + NADH + H+ (R13568)

Substrates:
  sulfoquinovose; NAD+

Products:
  6-deoxy-6-sulfo-D-glucono-1,5-lactone; NADH; H+

The enzyme described above: sulfoquinovose 1-dehydrogenase
EC 1.1.1.390
Class: Oxidoreductases > Acting on the CH-OH group of donors > With NAD+ or NADP+ as acceptor
Systematic name: 6-deoxy-6-sulfo-D-glucopyranose:NAD+ 1-oxidoreductase

Comment:
  The enzyme, characterized from the bacterium Pseudomonas putida SQ1, participates in a sulfoquinovose degradation pathway. Activity with NADP+ is only 4% of that with NAD+.

Orthologs:
  sulfoquinovose 1-dehydrogenase (K28631)

History:
  EC 1.1.1.390 created 2015

References:
  Felux AK et al. Entner-Doudoroff pathway for sulfoquinovose degradation in Pseudomonas putida SQ1. Proc Natl Acad Sci U S A 112:E4298-305 (2015) PMID:26195800
